Pathway figure: VT-1-induced ER stress triggers apoptotic or survival pathways in Burkitt lymphoma cells
Paper: Verotoxin-1-Induced ER Stress Triggers Apoptotic or Survival Pathways in Burkitt Lymphoma Cells. Justine Debernardi, et al. Toxins (Basel). 2020 May;12(5):316. PMC7291219, F8
Automatic matches of the figure's words to Homo sapiens gene names (unchecked): ATF6, ERN1, CADM1, DDIT3, TNFRSF10B

Caption: VT-1-induced ER stress triggers apoptotic or survival pathways in Burkitt lymphoma cells. We showed previously that the signal transduction pathway induced by VT-1 in BL cells is a relatively conventional caspase- and mitochondria-dependent pathway [,,]. Here, we report that treating cells with VT-1 induces the ER stress response by activation of the ER stress sensors IRE1 and ATF6, followed by increased expression of the transcription factor CHOP. Interestingly, we observed differential roles for CHOP, which appears to be part of the VT-1-induced apoptotic pathway in BL2 cells, whereas it is not implicated in the death process of Ramos cells. On the contrary, ER-phagy which occurred in these cells restrained VT-1-induced apoptosis. The role of CHOP in Ramos cells and the pathway (ATF6 or/and IRE1) involved in triggering ER-phagy are still not known. Dashed lines indicate possible mechanisms, solid lines indicate demonstrated effects.
